Ligand: naloxone
Type: synthetic organic, approved drug

Targets:
1. δ receptor [OPRD1] (antagonist; pKi 7.2; human; PMID 9686407)
2. δ receptor [Oprd1] (antagonist; pIC50 6.2; mouse; PMID 8393575)
3. δ receptor [Oprd1] (antagonist; pKi 7.8; mouse; PMID 8114680)
4. κ receptor [Oprk1] (antagonist; pKi 7.7-8.0; rat; PMID 8240267, 8240268, 8234341)
5. κ receptor [Oprk1] (antagonist; pIC50 8.3; mouse; PMID 8393575)
6. κ receptor [OPRK1] (antagonist; pKi 7.6-8.6; human; PMID 9686407, 7869844, 7624359, 9262330)
7. μ receptor [Oprm1] (antagonist; pKi 9.0; mouse; PMID 8114680)
8. μ receptor [OPRM1] (antagonist; pKi 8.9; human; PMID 9686407)